Mrps2 (MGI:MGI:2153089)
GO-CAM causal activity model. Organism: Mus musculus.

Other statements:
- Mrps2 (located in mitochondrion (part of brain)) [high throughput direct assay: PMID 14651853]
- Mrps2 (located in mitochondrion (part of heart)) [high throughput direct assay: PMID 14651853]
- Mrps2 (located in mitochondrion (part of liver)) [high throughput direct assay: PMID 14651853]
- Mrps2 (located in mitochondrion (part of metanephros)) [high throughput direct assay: PMID 14651853]
- Mrps2 (located in mitochondrion) [high throughput direct assay: PMID 18614015]